Organism: Saccharomyces cerevisiae S288C
EC: 3.1.1.3
Location: Lipid droplet. Membrane; Single-pass membrane protein.
General function: Involved in metabolic process
Specific function: Releases specific fatty acids from neutral lipid triacylglycerols (TAG) thereby supplying fatty acids to a general acylation process. May have a specific role in sporulation

## Reactions
DG(16:0/16:0/0:0) + fatty acid <=> TG(18:0/18:0/18:0) + water
TG(16:0/16:0/16:0) + water => hydron + Fatty Acid + DG(16:0/16:0/0:0)
TG(10:0/10:0/10:0) + water => hydron + Palmitic acid + DG(10:0/10:0/0:0)
TG(10:0/10:0/12:0) + water => hydron + Palmitic acid + DG(10:0/12:0/0:0)
TG(10:0/10:0/14:0) + water => hydron + Palmitic acid + DG(10:0/14:0/0:0)
TG(10:0/12:0/12:0) + water => hydron + Palmitic acid + DG(10:0/12:0/0:0)
TG(10:0/10:0/14:1(9Z)) + water => hydron + Palmitic acid + DG(10:0/14:1(9Z)/0:0)
TG(10:0/10:0/10:0) + water => hydron + Fatty Acid + DG(10:0/10:0/0:0)
TG(10:0/10:0/12:0) + water => hydron + Fatty Acid + DG(10:0/12:0/0:0)
TG(10:0/10:0/14:0) + water => hydron + Fatty Acid + DG(10:0/14:0/0:0)
TG(10:0/12:0/12:0) + water => hydron + Fatty Acid + DG(10:0/12:0/0:0)
TG(10:0/10:0/14:1(9Z)) + water => hydron + Fatty Acid + DG(10:0/14:1(9Z)/0:0)
TG(10:0/10:0/16:0) + water => hydron + Fatty Acid + DG(10:0/16:0/0:0)
TG(10:0/12:0/14:0) + water => hydron + Fatty Acid + DG(10:0/14:0/0:0)
TG(12:0/12:0/12:0) + water => hydron + Fatty Acid + DG(12:0/12:0/0:0)
TG(10:0/10:0/16:1(9Z)) + water => hydron + Fatty Acid + DG(10:0/16:1(9Z)/0:0)
TG(10:0/12:0/14:1(9Z)) + water => hydron + Fatty Acid + DG(10:0/14:1(9Z)/0:0)
TG(10:0/10:0/18:0) + water => hydron + Fatty Acid + DG(10:0/18:0/0:0)
TG(10:0/12:0/16:0) + water => hydron + Fatty Acid + DG(10:0/16:0/0:0)
TG(10:0/14:0/14:0) + water => hydron + Fatty Acid + DG(10:0/14:0/0:0)
TG(12:0/12:0/14:0) + water => hydron + Fatty Acid + DG(12:0/14:0/0:0)
TG(10:0/10:0/18:1(9Z)) + water => hydron + Fatty Acid + DG(10:0/18:1(9Z)/0:0)
TG(10:0/12:0/16:1(9Z)) + water => hydron + Fatty Acid + DG(10:0/16:1(9Z)/0:0)
TG(10:0/14:0/14:1(9Z)) + water => hydron + Fatty Acid + DG(10:0/14:1(9Z)/0:0)
TG(12:0/12:0/14:1(9Z)) + water => hydron + Fatty Acid + DG(12:0/14:1(9Z)/0:0)
TG(10:0/10:0/20:0) + water => hydron + Fatty Acid + DG(10:0/20:0/0:0)
TG(10:0/12:0/18:0) + water => hydron + Fatty Acid + DG(10:0/18:0/0:0)
TG(10:0/14:0/16:0) + water => hydron + Fatty Acid + DG(10:0/16:0/0:0)
TG(10:0/15:0/15:0) + water => hydron + Fatty Acid + DG(10:0/15:0/0:0)
TG(12:0/12:0/16:0) + water => hydron + Fatty Acid + DG(12:0/16:0/0:0)
TG(12:0/14:0/14:0) + water => hydron + Fatty Acid + DG(12:0/14:0/0:0)
TG(10:0/10:0/20:1(13Z)) + water => hydron + Fatty Acid + DG(10:0/20:1(13Z)/0:0)
TG(10:0/12:0/18:1(9Z)) + water => hydron + Fatty Acid + DG(10:0/18:1(9Z)/0:0)
TG(10:0/14:0/16:1(9Z)) + water => hydron + Fatty Acid + DG(10:0/16:1(9Z)/0:0)
TG(10:0/14:1(9Z)/16:0) + water => hydron + Fatty Acid + DG(10:0/16:0/0:0)
TG(10:0/15:0/15:1(9Z)) + water => hydron + Fatty Acid + DG(10:0/15:1(9Z)/0:0)
TG(12:0/12:0/16:1(9Z)) + water => hydron + Fatty Acid + DG(12:0/16:1(9Z)/0:0)
TG(12:0/14:0/14:1(9Z)) + water => hydron + Fatty Acid + DG(12:0/14:1(9Z)/0:0)
TG(10:0/14:1(9Z)/16:1(9Z)) + water => hydron + Fatty Acid + DG(10:0/16:1(9Z)/0:0)
TG(10:0/15:1(9Z)/15:1(9Z)) + water => hydron + Fatty Acid + DG(10:0/15:1(9Z)/0:0)
TG(12:0/14:1(9Z)/14:1(9Z)) + water => hydron + Fatty Acid + DG(12:0/14:1(9Z)/0:0)
TG(10:0/10:0/22:0) + water => hydron + Fatty Acid + DG(10:0/22:0/0:0)
TG(10:0/12:0/20:0) + water => hydron + Fatty Acid + DG(10:0/20:0/0:0)
TG(10:0/14:0/18:0) + water => hydron + Fatty Acid + DG(10:0/18:0/0:0)
TG(10:0/16:0/16:0) + water => hydron + Fatty Acid + DG(10:0/16:0/0:0)
TG(12:0/12:0/18:0) + water => hydron + Fatty Acid + DG(12:0/18:0/0:0)
TG(12:0/14:0/16:0) + water => hydron + Fatty Acid + DG(12:0/16:0/0:0)
TG(12:0/15:0/15:0) + water => hydron + Fatty Acid + DG(12:0/15:0/0:0)
Trimyristin + water => hydron + Fatty Acid + DG(14:0/14:0/0:0)
TG(10:0/10:0/22:1(13Z)) + water => hydron + Fatty Acid + DG(16:0/16:0/0:0)
TG(10:0/12:0/20:1(13Z)) + water => hydron + Fatty Acid + DG(10:0/20:1(13Z)/0:0)
TG(10:0/14:0/18:1(9Z)) + water => hydron + Fatty Acid + DG(10:0/18:1(9Z)/0:0)
TG(10:0/14:1(9Z)/18:0) + water => hydron + Fatty Acid + DG(10:0/18:0/0:0)
TG(10:0/16:0/16:1(9Z)) + water => hydron + Fatty Acid + DG(10:0/16:1(9Z)/0:0)
TG(12:0/12:0/18:1(9Z)) + water => hydron + Fatty Acid + DG(12:0/18:1(9Z)/0:0)
TG(12:0/14:0/16:1(9Z)) + water => hydron + Fatty Acid + DG(12:0/16:1(9Z)/0:0)
TG(12:0/14:1(9Z)/16:0) + water => hydron + Fatty Acid + DG(12:0/16:0/0:0)
TG(12:0/15:0/15:1(9Z)) + water => hydron + Fatty Acid + DG(12:0/15:1(9Z)/0:0)
TG(10:0/10:0/22:1(13Z)) + water => hydron + Fatty Acid + DG(10:0/10:0/0:0)
TG(14:0/14:0/14:1(9Z)) + water => hydron + Fatty Acid + DG(14:0/14:1(9Z)/0:0)
TG(10:0/14:1(9Z)/18:1(9Z)) + water => hydron + Fatty Acid + DG(10:0/18:1(9Z)/0:0)
TG(10:0/16:1(9Z)/16:1(9Z)) + water => hydron + Fatty Acid + DG(10:0/16:1(9Z)/0:0)
TG(12:0/14:1(9Z)/16:1(9Z)) + water => hydron + Fatty Acid + DG(12:0/16:1(9Z)/0:0)
TG(12:0/15:1(9Z)/15:1(9Z)) + water => hydron + Fatty Acid + DG(12:0/15:1(9Z)/0:0)
TG(14:0/14:1(9Z)/14:1(9Z)) + water => hydron + Fatty Acid + DG(14:0/14:1(9Z)/0:0)
TG(14:1(9Z)/14:1(9Z)/14:1(9Z)) + water => hydron + Fatty Acid + DG(14:1(9Z)/14:1(9Z)/0:0)
TG(10:0/15:0/18:0) + water => hydron + Fatty Acid + DG(10:0/18:0/0:0)
TG(12:0/15:0/16:0) + water => hydron + Fatty Acid + DG(12:0/16:0/0:0)
TG(14:0/14:0/15:0) + water => hydron + Fatty Acid + DG(14:0/15:0/0:0)
TG(10:0/10:0/23:1(9Z)) + water => hydron + Fatty Acid + DG(10:0/23:1(9Z)/0:0)
TG(10:0/15:0/18:1(9Z)) + water => hydron + Fatty Acid + DG(10:0/18:1(9Z)/0:0)
TG(10:0/15:1(9Z)/18:0) + water => hydron + Fatty Acid + DG(10:0/15:1(9Z)/0:0)
TG(12:0/15:0/16:1(9Z)) + water => hydron + Fatty Acid + DG(12:0/16:1(9Z)/0:0)
TG(12:0/15:1(9Z)/16:0) + water => hydron + Fatty Acid + DG(12:0/15:1(9Z)/0:0)
TG(14:0/14:0/15:1(9Z)) + water => hydron + Fatty Acid + DG(14:0/15:1(9Z)/0:0)
TG(14:0/14:1(9Z)/15:0) + water => hydron + Fatty Acid + DG(14:0/15:0/0:0)
TG(10:0/15:1(9Z)/18:1(9Z)) + water => hydron + Fatty Acid + DG(10:0/15:1(9Z)/0:0)
TG(12:0/15:1(9Z)/16:1(9Z)) + water => hydron + Fatty Acid + DG(12:0/15:1(9Z)/0:0)
TG(14:0/14:1(9Z)/15:1(9Z)) + water => hydron + Fatty Acid + DG(14:0/15:1(9Z)/0:0)
TG(14:1(9Z)/14:1(9Z)/15:0) + water => hydron + Fatty Acid + DG(14:1(9Z)/15:0/0:0)
TG(10:0/10:0/24:0) + water => hydron + Fatty Acid + DG(10:0/24:0/0:0)
TG(10:0/12:0/22:0) + water => hydron + Fatty Acid + DG(10:0/22:0/0:0)
TG(10:0/14:0/20:0) + water => hydron + Fatty Acid + DG(10:0/20:0/0:0)
TG(10:0/16:0/18:0) + water => hydron + Fatty Acid + DG(10:0/18:0/0:0)
TG(12:0/12:0/20:0) + water => hydron + Fatty Acid + DG(12:0/20:0/0:0)
TG(12:0/14:0/18:0) + water => hydron + Fatty Acid + DG(12:0/18:0/0:0)
TG(12:0/16:0/16:0) + water => hydron + Fatty Acid + DG(12:0/16:0/0:0)
TG(14:0/14:0/16:0) + water => hydron + Fatty Acid + DG(14:0/16:0/0:0)
TG(14:0/15:0/15:0) + water => hydron + Fatty Acid + DG(14:0/15:0/0:0)
TG(10:0/10:0/24:1(15Z)) + water => hydron + Fatty Acid + DG(10:0/10:0/0:0)
TG(10:0/12:0/22:1(13Z)) + water => hydron + Fatty Acid + DG(10:0/12:0/0:0)
TG(10:0/14:0/20:1(13Z)) + water => hydron + Fatty Acid + DG(10:0/20:1(13Z)/0:0)
TG(10:0/14:1(9Z)/20:0) + water => hydron + Fatty Acid + DG(10:0/20:0/0:0)
TG(10:0/16:0/18:1(9Z)) + water => hydron + Fatty Acid + DG(10:0/18:1(9Z)/0:0)
TG(10:0/16:1(9Z)/18:0) + water => hydron + Fatty Acid + DG(10:0/18:0/0:0)
TG(12:0/12:0/20:1(13Z)) + water => hydron + Fatty Acid + DG(12:0/20:1(13Z)/0:0)
TG(12:0/14:0/18:1(9Z)) + water => hydron + Fatty Acid + DG(12:0/18:1(9Z)/0:0)
TG(12:0/14:1(9Z)/18:0) + water => hydron + Fatty Acid + DG(12:0/18:0/0:0)
TG(12:0/16:0/16:1(9Z)) + water => hydron + Fatty Acid + DG(12:0/16:1(9Z)/0:0)
TG(14:0/14:0/16:1(9Z)) + water => hydron + Fatty Acid + DG(14:0/16:1(9Z)/0:0)
TG(14:0/14:1(9Z)/16:0) + water => hydron + Fatty Acid + DG(14:0/16:0/0:0)
TG(14:0/15:0/15:1(9Z)) + water => hydron + Fatty Acid + DG(14:0/15:1(9Z)/0:0)
TG(14:1(9Z)/15:0/15:0) + water => hydron + Fatty Acid + DG(14:1(9Z)/15:0/0:0)
TG(10:0/14:1(9Z)/20:1(13Z)) + water => hydron + Fatty Acid + DG(10:0/20:1(13Z)/0:0)
TG(10:0/16:1(9Z)/18:1(9Z)) + water => hydron + Fatty Acid + DG(10:0/18:1(9Z)/0:0)
TG(12:0/14:1(9Z)/18:1(9Z)) + water => hydron + Fatty Acid + DG(12:0/18:1(9Z)/0:0)
TG(12:0/16:1(9Z)/16:1(9Z)) + water => hydron + Fatty Acid + DG(12:0/16:1(9Z)/0:0)
TG(14:0/14:1(9Z)/16:1(9Z)) + water => hydron + Fatty Acid + DG(14:0/16:1(9Z)/0:0)
TG(14:0/15:1(9Z)/15:1(9Z)) + water => hydron + Fatty Acid + DG(14:0/15:1(9Z)/0:0)
TG(14:1(9Z)/14:1(9Z)/16:0) + water => hydron + Fatty Acid + DG(14:1(9Z)/16:0/0:0)
TG(14:1(9Z)/15:0/15:1(9Z)) + water => hydron + Fatty Acid + DG(14:1(9Z)/15:1(9Z)/0:0)
TG(10:0/10:0/25:0) + water => hydron + Fatty Acid + DG(10:0/25:0/0:0)
TG(10:0/15:0/20:0) + water => hydron + Fatty Acid + DG(10:0/20:0/0:0)
TG(12:0/15:0/18:0) + water => hydron + Fatty Acid + DG(12:0/18:0/0:0)
TG(14:0/15:0/16:0) + water => hydron + Fatty Acid + DG(14:0/16:0/0:0)
TG(15:0/15:0/15:0) + water => hydron + Fatty Acid + DG(15:0/15:0/0:0)
TG(10:0/10:0/25:1(15Z)) + water => hydron + Fatty Acid + DG(10:0/10:0/0:0)
TG(10:0/12:0/23:1(9Z)) + water => hydron + Fatty Acid + DG(10:0/23:1(9Z)/0:0)
TG(10:0/15:0/20:1(13Z)) + water => hydron + Fatty Acid + DG(10:0/20:1(13Z)/0:0)
TG(10:0/15:1(9Z)/20:0) + water => hydron + Fatty Acid + DG(10:0/15:1(9Z)/0:0)
TG(12:0/15:0/18:1(9Z)) + water => hydron + Fatty Acid + DG(12:0/18:1(9Z)/0:0)
TG(12:0/15:1(9Z)/18:0) + water => hydron + Fatty Acid + DG(12:0/15:1(9Z)/0:0)
TG(14:0/15:0/16:1(9Z)) + water => hydron + Fatty Acid + DG(14:0/16:1(9Z)/0:0)
TG(14:0/15:1(9Z)/16:0) + water => hydron + Fatty Acid + DG(14:0/15:1(9Z)/0:0)
TG(14:1(9Z)/15:0/16:0) + water => hydron + Fatty Acid + DG(14:1(9Z)/16:0/0:0)
TG(15:0/15:0/15:1(9Z)) + water => hydron + Fatty Acid + DG(15:0/15:1(9Z)/0:0)
TG(10:0/15:1(9Z)/20:1(13Z)) + water => hydron + Fatty Acid + DG(10:0/15:1(9Z)/0:0)
TG(12:0/15:1(9Z)/18:1(9Z)) + water => hydron + Fatty Acid + DG(12:0/15:1(9Z)/0:0)
TG(14:0/15:1(9Z)/16:1(9Z)) + water => hydron + Fatty Acid + DG(14:0/15:1(9Z)/0:0)
TG(14:1(9Z)/15:0/16:1(9Z)) + water => hydron + Fatty Acid + DG(14:1(9Z)/16:1(9Z)/0:0)
TG(14:1(9Z)/15:1(9Z)/16:0) + water => hydron + Fatty Acid + DG(14:1(9Z)/15:1(9Z)/0:0)
TG(15:0/15:1(9Z)/15:1(9Z)) + water => hydron + Fatty Acid + DG(15:0/15:1(9Z)/0:0)
TG(14:1(9Z)/15:1(9Z)/16:1(9Z)) + water => hydron + Fatty Acid + DG(14:1(9Z)/15:1(9Z)/0:0)
TG(15:1(9Z)/15:1(9Z)/15:1(9Z)) + water => hydron + Fatty Acid + DG(15:1(9Z)/15:1(9Z)/0:0)
TG(10:0/10:0/26:0) + water => hydron + Fatty Acid + DG(10:0/26:0/0:0)
TG(10:0/12:0/24:0) + water => hydron + Fatty Acid + DG(10:0/24:0/0:0)
TG(10:0/14:0/22:0) + water => hydron + Fatty Acid + DG(10:0/22:0/0:0)
TG(10:0/16:0/20:0) + water => hydron + Fatty Acid + DG(10:0/20:0/0:0)
TG(10:0/18:0/18:0) + water => hydron + Fatty Acid + DG(10:0/18:0/0:0)
TG(12:0/12:0/22:0) + water => hydron + Fatty Acid + DG(12:0/22:0/0:0)
TG(12:0/14:0/20:0) + water => hydron + Fatty Acid + DG(12:0/20:0/0:0)
TG(12:0/16:0/18:0) + water => hydron + Fatty Acid + DG(12:0/18:0/0:0)
TG(14:0/14:0/18:0) + water => hydron + Fatty Acid + DG(14:0/18:0/0:0)
TG(14:0/16:0/16:0) + water => hydron + Fatty Acid + DG(14:0/16:0/0:0)
TG(15:0/15:0/16:0) + water => hydron + Fatty Acid + DG(15:0/16:0/0:0)
TG(10:0/10:0/26:1(5Z)) + water => hydron + Fatty Acid + DG(10:0/10:0/0:0)
TG(10:0/12:0/24:1(15Z)) + water => hydron + Fatty Acid + DG(10:0/12:0/0:0)
TG(10:0/14:0/22:1(13Z)) + water => hydron + Fatty Acid + DG(10:0/14:0/0:0)
TG(10:0/14:1(9Z)/22:0) + water => hydron + Fatty Acid + DG(10:0/22:0/0:0)
TG(10:0/16:0/20:1(13Z)) + water => hydron + Fatty Acid + DG(10:0/20:1(13Z)/0:0)
TG(10:0/16:1(9Z)/20:0) + water => hydron + Fatty Acid + DG(10:0/20:0/0:0)
TG(10:0/18:0/18:1(9Z)) + water => hydron + Fatty Acid + DG(10:0/18:1(9Z)/0:0)
TG(12:0/12:0/22:1(13Z)) + water => hydron + Fatty Acid + DG(12:0/12:0/0:0)
TG(12:0/14:0/20:1(13Z)) + water => hydron + Fatty Acid + DG(12:0/20:1(13Z)/0:0)
TG(12:0/14:1(9Z)/20:0) + water => hydron + Fatty Acid + DG(12:0/20:0/0:0)
TG(12:0/16:0/18:1(9Z)) + water => hydron + Fatty Acid + DG(12:0/18:1(9Z)/0:0)
TG(12:0/16:1(9Z)/18:0) + water => hydron + Fatty Acid + DG(12:0/18:0/0:0)
TG(14:0/14:0/18:1(9Z)) + water => hydron + Fatty Acid + DG(14:0/18:1(9Z)/0:0)
TG(14:0/14:1(9Z)/18:0) + water => hydron + Fatty Acid + DG(14:0/18:0/0:0)
TG(14:0/16:0/16:1(9Z)) + water => hydron + Fatty Acid + DG(14:0/16:1(9Z)/0:0)
TG(14:1(9Z)/16:0/16:0) + water => hydron + Fatty Acid + DG(14:1(9Z)/16:0/0:0)
TG(15:0/15:0/16:1(9Z)) + water => hydron + Fatty Acid + DG(15:0/16:1(9Z)/0:0)
TG(15:0/15:1(9Z)/16:0) + water => hydron + Fatty Acid + DG(15:0/15:1(9Z)/0:0)
TG(10:0/14:1(9Z)/22:1(13Z)) + water => hydron + Fatty Acid + DG(10:0/14:1(9Z)/0:0)
TG(10:0/16:1(9Z)/20:1(13Z)) + water => hydron + Fatty Acid + DG(10:0/20:1(13Z)/0:0)
TG(10:0/18:1(9Z)/18:1(9Z)) + water => hydron + Fatty Acid + DG(10:0/18:1(9Z)/0:0)
TG(12:0/14:1(9Z)/20:1(13Z)) + water => hydron + Fatty Acid + DG(12:0/20:1(13Z)/0:0)
TG(12:0/16:1(9Z)/18:1(9Z)) + water => hydron + Fatty Acid + DG(12:0/18:1(9Z)/0:0)
TG(14:0/14:1(9Z)/18:1(9Z)) + water => hydron + Fatty Acid + DG(14:0/18:1(9Z)/0:0)
TG(14:0/16:1(9Z)/16:1(9Z)) + water => hydron + Fatty Acid + DG(14:0/16:1(9Z)/0:0)
TG(14:1(9Z)/14:1(9Z)/18:0) + water => hydron + Fatty Acid + DG(14:1(9Z)/18:0/0:0)
TG(14:1(9Z)/16:0/16:1(9Z)) + water => hydron + Fatty Acid + DG(14:1(9Z)/16:1(9Z)/0:0)
TG(15:0/15:1(9Z)/16:1(9Z)) + water => hydron + Fatty Acid + DG(15:0/15:1(9Z)/0:0)
TG(15:1(9Z)/15:1(9Z)/16:0) + water => hydron + Fatty Acid + DG(15:1(9Z)/15:1(9Z)/0:0)
TG(10:0/10:0/27:0) + water => hydron + Fatty Acid + DG(10:0/10:0/0:0)
TG(10:0/12:0/25:0) + water => hydron + Fatty Acid + DG(10:0/25:0/0:0)
TG(10:0/15:0/22:0) + water => hydron + Fatty Acid + DG(10:0/22:0/0:0)
TG(12:0/15:0/20:0) + water => hydron + Fatty Acid + DG(12:0/20:0/0:0)
TG(14:0/15:0/18:0) + water => hydron + Fatty Acid + DG(14:0/18:0/0:0)
TG(15:0/16:0/16:0) + water => hydron + Fatty Acid + DG(15:0/16:0/0:0)
TG(10:0/10:0/28:0) + water => hydron + Fatty Acid + DG(10:0/28:0/0:0)
TG(10:0/12:0/26:0) + water => hydron + Fatty Acid + DG(10:0/26:0/0:0)
TG(10:0/14:0/24:0) + water => hydron + Fatty Acid + DG(10:0/24:0/0:0)
TG(10:0/16:0/22:0) + water => hydron + Fatty Acid + DG(10:0/22:0/0:0)
TG(10:0/18:0/20:0) + water => hydron + Fatty Acid + DG(10:0/20:0/0:0)
TG(12:0/12:0/24:0) + water => hydron + Fatty Acid + DG(12:0/24:0/0:0)
TG(12:0/14:0/22:0) + water => hydron + Fatty Acid + DG(12:0/22:0/0:0)
TG(12:0/16:0/20:0) + water => hydron + Fatty Acid + DG(12:0/20:0/0:0)
TG(12:0/18:0/18:0) + water => hydron + Fatty Acid + DG(12:0/18:0/0:0)
TG(14:0/14:0/20:0) + water => hydron + Fatty Acid + DG(14:0/20:0/0:0)
TG(14:0/16:0/18:0) + water => hydron + Fatty Acid + DG(14:0/18:0/0:0)
TG(15:0/15:0/18:0) + water => hydron + Fatty Acid + DG(15:0/18:0/0:0)
TG(10:0/10:0/29:0) + water => hydron + Fatty Acid + DG(10:0/10:0/0:0)
TG(10:0/12:0/27:0) + water => hydron + Fatty Acid + DG(10:0/12:0/0:0)
TG(10:0/14:0/25:0) + water => hydron + Fatty Acid + DG(10:0/25:0/0:0)
TG(10:0/15:0/24:0) + water => hydron + Fatty Acid + DG(10:0/24:0/0:0)
TG(12:0/12:0/25:0) + water => hydron + Fatty Acid + DG(12:0/12:0/0:0)
TG(12:0/15:0/22:0) + water => hydron + Fatty Acid + DG(12:0/22:0/0:0)
TG(14:0/15:0/20:0) + water => hydron + Fatty Acid + DG(14:0/20:0/0:0)
TG(15:0/16:0/18:0) + water => hydron + Fatty Acid + DG(15:0/18:0/0:0)
TG(10:0/10:0/30:0) + water => hydron + Fatty Acid + DG(10:0/30:0/0:0)
TG(10:0/12:0/28:0) + water => hydron + Fatty Acid + DG(10:0/28:0/0:0)
TG(10:0/14:0/26:0) + water => hydron + Fatty Acid + DG(10:0/26:0/0:0)
TG(10:0/15:0/25:0) + water => hydron + Fatty Acid + DG(10:0/25:0/0:0)
TG(10:0/16:0/24:0) + water => hydron + Fatty Acid + DG(10:0/24:0/0:0)
TG(10:0/18:0/22:0) + water => hydron + Fatty Acid + DG(10:0/22:0/0:0)
TG(10:0/20:0/20:0) + water => hydron + Fatty Acid + DG(10:0/20:0/0:0)
TG(12:0/12:0/26:0) + water => hydron + Fatty Acid + DG(12:0/26:0/0:0)
TG(12:0/14:0/24:0) + water => hydron + Fatty Acid + DG(12:0/24:0/0:0)
TG(12:0/16:0/22:0) + water => hydron + Fatty Acid + DG(12:0/22:0/0:0)
TG(12:0/18:0/20:0) + water => hydron + Fatty Acid + DG(12:0/20:0/0:0)
TG(14:0/14:0/22:0) + water => hydron + Fatty Acid + DG(14:0/22:0/0:0)
TG(14:0/16:0/20:0) + water => hydron + Fatty Acid + DG(14:0/20:0/0:0)
TG(14:0/18:0/18:0) + water => hydron + Fatty Acid + DG(14:0/18:0/0:0)

Protein: Lipase 5 (TGL5, YOR081C, UniProt Q12043); also called Triacylglycerol lipase 5 (part 1 of 2)